Curated chemical-gene interactions, Comparative Toxicogenomics Database
Organism: organism not stated

The compound results in decreased activity of protein:
- COMT (PMID 19462939)

Compound: 3,4-methylenedioxyethamphetamine (MeSH C051800)
